Pictorial representation of functioning of PafC
Potential Role of Proteasome Accessory Factor-C in Resistance against Second Line Drugs in Mycobacteria. Apoorva Narain, et al. J Lab Physicians. 2020 Dec;12(4):250-262. PMC7773444, F6

Pictorial representation of functioning of PafC. Upon oxidative stress the DNA damage in mycobacteria leads to the increased PafC expression. This increased expression enhances the efflux of drugs and DNA damage repair via lexA -independent pathway. Both these mechanisms slow down the metabolic rate in mycobacteria which ultimately caused the slow growth but increased intracellular survival of the mycobacteria. DNA, deoxyribonucleic acid; PafC, proteasome accessory factor-C.
